Organism: Homo sapiens
Modification: cleavage

Substrates and sites (the sources may list a subunit or partner of the modifying enzyme):
DCN: Glu30 [SIGNOR; PMID 9148753]; Glu273 [SIGNOR; PMID 9148753]
HAPLN1: Leu40 [SIGNOR; PMID 7694569]

Enzyme: MMP7
Protein name: Matrilysin